Kinetic measurements of one enzymatic reaction
Bos taurus: butyryl-CoA dehydrogenase (EC 1.3.8.1), ACADS (Q3ZBF6). Source: The suicide inactivation of ox liver short-chain acyl-CoA dehydrogenase by propionyl-CoA. Formation of an FAD adduct (PMID 4062874).
  - forward direction; tissue liver; rate law Michaelis-Menten; pH 7.6, 25 °C; Km(Propanoyl-CoA) 0.000153 ± 6.1e-06 M, concentration(Propanoyl-CoA) 3.3e-05 to 0.0005 M, kcat 0.03 ± 0.0005 s^-1
  - forward direction; tissue liver; rate const. 0.0056 to 0.0058 s^-1, concentration(Enzyme) 6.7e-06 M, concentration(Propanoyl-CoA) 0.0002 M
  - forward direction; tissue liver; concentration(Enzyme) 6.7e-06 M, concentration(Propanoyl-CoA) 0.0005 M, rate const. 0.0072 s^-1

Reaction: Propanoyl-CoA + 2,6-Dichloroindophenol <-> Acryloyl-CoA + Reduced 2,6-dichlorophenolindophenol (SABIO-RK)